Caption: Gut–liver–brain pathway of HE considering porto-systemic hemodynamics. (A) Normal liver function with hepatopetal blood flow. Ammonia released from the gut enters the portal circulation and is detoxified in the liver via the urea cycle. Normal systemic ammonia levels, no HE being present. (B) Chronic liver disease with hepatofugal blood flow reversal resulting in development of porto-systemic collaterals and splanchnic blood shunting into the systemic circulation. Hepatic urea cycle is bypassed resulting in elevated systemic ammonia levels with increased risk for HE due to neuronal dysfunction. (C) TIPS with predominantly hepatopetal blood flow towards the low-pressure shunt rather than liver parenchyma, achieving decreased splanchnic blood shunting. Intrahepatic portal vein flow is hepatofugal and into the shunt. The hepatic urea cycle is again bypassed resulting in elevated systemic ammonia levels with increased risk for HE, in an acute setting, due to the increased metabolism of ammonia to glutamine by the astrocytes, with a subsequent tendency to edema. (D) Endovascular shunt modification decreases the shunt flow achieving hepatopetal flow reversal in the portal vein. Ammonia detoxification in the liver via the urea cycle is increased, thereby improving HE. This cover was created with resources from Freepik.com. Abbreviations: HE, hepatic encephalopathy; HV, hepatic vein; PPG, portosystemic pressure gradient; PV, portal vein; SMV, superior mesenteric vein; SV, splenic vein; TIPS, transjugular intrahepatic portosystemic shunt.
Paper: Shunt-Induced Hepatic Encephalopathy in TIPS: Current Approaches and Clinical Challenges. Philipp Schindler, et al. J Clin Med. 2020 Nov;9(11):3784. PMC7700586, F1a
Pathway figure: Shunt-Induced Hepatic Encephalopathy in TIPS: Current Approaches and Clinical Challenges
